# Tssk3 (testis-specific serine kinase 3)

Organism: Mus musculus
Source: PhosphoSitePlus kinase-substrate dataset
Notation: residue and position, then seven residues on each side, with modifiable residues in lower case

Substrates (1):
- Tssk3 (testis-specific serine kinase 3): S166 PKSRRELsQtFCGST in Pkinase (in vitro)
